MNXR103037: Phospholipase D (18:2(9Z,12Z)/18:3(5Z,12Z,15Z))

Reaction: Phosphatidylethanolamine (18:2(9Z,12Z)/18:3(5Z,9Z,12Z)) (MNXM146217) + H2O (WATER) = 1-(9Z,12Z)-octadecadienoyl,2-(5Z,9Z,12Z)-octadecatrienoyl-sn-glycerol 3-phosphate (MNXM148590) + ethanolamine (MNXM218)
Not balanced or not checked.
Compounds:
- Phosphatidylethanolamine (18:2(9Z,12Z)/18:3(5Z,9Z,12Z)) (MNXM146217; biggM:pe1829Z12Z1835Z9Z12Z)
- H2O (WATER; mnx:WATER), H2O, charge 0, SMILES [H]O[H]
- 1-(9Z,12Z)-octadecadienoyl,2-(5Z,9Z,12Z)-octadecatrienoyl-sn-glycerol 3-phosphate (MNXM148590; biggM:pa1829Z12Z1835Z9Z12Z)
- ethanolamine (MNXM218; chebi:57603), C2H8NO, charge 1, SMILES [NH3+]CCO

The same reaction in each source database:
- BiGG PLPSD1829Z12Z1835Z9Z12Z (Phospholipase D (18:2(9Z,12Z)/18:3(5Z,12Z,15Z))): Ethanolamine + H+ + 1-(9Z,12Z)-octadecadienoyl,2-(5Z,9Z,12Z)-octadecatrienoyl-sn-glycerol 3-phosphate = H2O H2O + Phosphatidylethanolamine (18:2(9Z,12Z)/18:3(5Z,9Z,12Z))
- ModelSEED rxn35208 (phospholipase D (18:2(9Z,12Z)/18:3(5Z,12Z,15Z)); R_PLPSD1829Z12Z1835Z9Z12Z): H2O + phosphatidylethanolamine (18:2(9Z,12Z)/18:3(5Z,9Z,12Z)) = H+ + Aminoethanol + 1-(9Z,12Z)-octadecadienoyl,2-(5Z,9Z,12Z)-octadecatrienoyl-sn-glycerol 3-phosphate
